Reactions and enzymes of one metabolic pathway
1. L-leucine + 2-oxoglutarate = 4-methyl-2-oxopentanoate + L-glutamate
   enzyme: aspartate transaminase (EC 2.6.1.1) [Homo sapiens GOT1L1, GOT1, GOT2; Mus musculus Got1l1, Got1, Got2; Saccharomyces cerevisiae S288C AAT2, AAT1; Escherichia coli K-12 aspC; Arabidopsis thaliana ASP1, ASP2, ASP3, ASP4, ASP5, PAT; Bacillus subtilis subsp. subtilis str. 168 aspB, yhdR]; alanine transaminase (EC 2.6.1.2) [Homo sapiens GPT, GPT2; Mus musculus Gpt, Gpt2; Saccharomyces cerevisiae S288C ALT1; Escherichia coli K-12 alaA, alaC; Arabidopsis thaliana ALAAT1, ALAAT2, GGAT1, GGAT2]; 2-aminoadipate transaminase (EC 2.6.1.39) [Homo sapiens AADAT; Mus musculus Aadat; Saccharomyces cerevisiae S288C ARO8]; branched-chain-amino-acid transaminase (EC 2.6.1.42) [Homo sapiens BCAT1, BCAT2; Mus musculus Bcat1, Bcat2; Saccharomyces cerevisiae S288C BAT1, BAT2; Escherichia coli K-12 ilvE; Arabidopsis thaliana BCAT1, BCAT2, BCAT3, BCAT5, BCAT6; Bacillus subtilis subsp. subtilis str. 168 ilvE, ilvK]; tyrosine transaminase (EC 2.6.1.5) [Homo sapiens TAT; Mus musculus Tat; Arabidopsis thaliana ISS1, TAT]; aromatic-amino-acid transaminase (EC 2.6.1.57) [Saccharomyces cerevisiae S288C ARO8, ARO9; Escherichia coli K-12 tyrB]; leucine transaminase (EC 2.6.1.6); 2-aminohexanoate transaminase (EC 2.6.1.67); methionine transaminase (EC 2.6.1.88) [Escherichia coli K-12 ybdL; Arabidopsis thaliana BCAT3, BCAT4, ISS1]; histidinol-phosphate transaminase (EC 2.6.1.9) [Saccharomyces cerevisiae S288C HIS5; Escherichia coli K-12 hisC; Arabidopsis thaliana HISN6A, HISN6B; Bacillus subtilis subsp. subtilis str. 168 hisC]
   note: natural substrates
   ids: KEGG R01090; MetaCyc BRANCHED-CHAINAMINOTRANSFERLEU-RXN; SABIO-RK 1352; BRENDA BR47691
2. isovaleryl-CoA + malonyl-[acyl-carrier protein] = 3-oxo-5-methyl-hexanoyl-[acyl-carrier protein] + CoA + CO2
   enzyme: beta-ketoacyl-[acyl-carrier-protein] synthase III (EC 2.3.1.180) [Escherichia coli K-12 fabH; Arabidopsis thaliana At1g62640; Bacillus subtilis subsp. subtilis str. 168 fabHA, fabHB]; branched-chain beta-ketoacyl-[acyl-carrier-protein] synthase (EC 2.3.1.300) [Bacillus subtilis subsp. subtilis str. 168 fabHA, fabHB]
   note: natural substrates
   ids: MetaCyc RXN-21610; BRENDA BR53227,BS382077
3. (3R)-3-hydroxy-5-methylhexanoyl-[acp] + NADP+ = 5-methyl-3-oxohexanoyl-[acp] + NADPH + H+
   enzyme: 3-oxoacyl-[acyl-carrier-protein] reductase (EC 1.1.1.100) [Homo sapiens CBR4, FASN; Mus musculus Cbr4, Fasn; Saccharomyces cerevisiae S288C OAR1, FAS2; Escherichia coli K-12 fabG; Arabidopsis thaliana At1g24360; Bacillus subtilis subsp. subtilis str. 168 fabG]
   note: natural substrates
   ids: MetaCyc RXN-21645
4. (3R)-3-hydroxy-5-methylhexanoyl-[acp] = (2E)-5-methylhex-2-enoyl-[acp] + H2O
   enzyme: 3-hydroxyacyl-[acyl-carrier-protein] dehydratase (EC 4.2.1.59) [Homo sapiens FASN, HTD2; Mus musculus Fasn; Saccharomyces cerevisiae S288C FAS1; Escherichia coli K-12 fabA, fabZ; Arabidopsis thaliana MTHD; Bacillus subtilis subsp. subtilis str. 168 fabZ]
   note: natural substrates
   ids: MetaCyc RXN-21646
5. 5-methylhexanoyl-[acp] + NAD+ = (2E)-5-methylhex-2-enoyl-[acp] + NADH + H+
   enzyme: enoyl-[acyl-carrier-protein] reductase (NADH) (EC 1.3.1.9) [Saccharomyces cerevisiae S288C FAS1; Escherichia coli K-12 fabI; Arabidopsis thaliana MOD1; Bacillus subtilis subsp. subtilis str. 168 fabI]
   note: natural substrates
   ids: MetaCyc RXN-21647
6. 5-methylhexanoyl-[acp] + NADP+ = (2E)-5-methylhex-2-enoyl-[acp] + NADPH + H+
   enzyme: enoyl-[acyl-carrier-protein] reductase (NADPH, Si-specific) (EC 1.3.1.10); enoyl-[acyl-carrier-protein] reductase (NADPH) (EC 1.3.1.104) [Homo sapiens MECR; Mus musculus Mecr; Saccharomyces cerevisiae S288C ETR1; Arabidopsis thaliana At3g45770; Bacillus subtilis subsp. subtilis str. 168 fabL]
   note: natural substrates
   ids: MetaCyc RXN-21648
7. 5-methylhexanoyl-[acp] + malonyl-[acp] + H+ = 7-methyl-3-oxooctanoyl-[acp] + CO2 + soluble [acyl-carrier protein]
   enzyme: beta-ketoacyl-[acyl-carrier-protein] synthase II (EC 2.3.1.179) [Escherichia coli K-12 fabF; Bacillus subtilis subsp. subtilis str. 168 fabF]
   note: natural substrates, generic, protein
   ids: MetaCyc RXN-21649
8. 7-methyloctanoyl-[acp] + malonyl-[acp] + H+ = 9-methyl-3-oxodecanoyl-[acp] + CO2 + soluble [acyl-carrier protein]
   enzyme: beta-ketoacyl-[acyl-carrier-protein] synthase II (EC 2.3.1.179) [Escherichia coli K-12 fabF; Bacillus subtilis subsp. subtilis str. 168 fabF]
   note: natural substrates, generic, protein
   ids: MetaCyc RXN-21654
9. 9-methyldecanoyl-[acyl-carrier protein] + malonyl-[acp] + H+ = 11-methyl-3-oxododecanoyl-[acp] + CO2 + soluble [acyl-carrier protein]
   enzyme: beta-ketoacyl-[acyl-carrier-protein] synthase II (EC 2.3.1.179) [Escherichia coli K-12 fabF; Bacillus subtilis subsp. subtilis str. 168 fabF]
   note: natural substrates, generic, protein
   ids: MetaCyc RXN-21659
10. 11-methyldodecanoyl-[acp] + malonyl-[acp] + H+ = 13-methyl-3-oxotetradecanoyl-[acp] + CO2 + soluble [acyl-carrier protein]
   enzyme: beta-ketoacyl-[acyl-carrier-protein] synthase II (EC 2.3.1.179) [Escherichia coli K-12 fabF; Bacillus subtilis subsp. subtilis str. 168 fabF]
   note: natural substrates, generic, protein
   ids: MetaCyc RXN-21664
11. 13-methyltetradecanoyl-[acp] + malonyl-[acp] + H+ = 15-methyl-3-oxohexadecanoyl-[acp] + CO2 + soluble [acyl-carrier protein]
   enzyme: beta-ketoacyl-[acyl-carrier-protein] synthase II (EC 2.3.1.179) [Escherichia coli K-12 fabF; Bacillus subtilis subsp. subtilis str. 168 fabF]
   note: natural substrates, generic, protein
   ids: MetaCyc RXN-21669
12. (3R)-3-hydroxy-7-methyloctanoyl-[acp] + NADP+ = 7-methyl-3-oxooctanoyl-[acp] + NADPH + H+
   enzyme: 3-oxoacyl-[acyl-carrier-protein] reductase (EC 1.1.1.100) [Homo sapiens CBR4, FASN; Mus musculus Cbr4, Fasn; Saccharomyces cerevisiae S288C OAR1, FAS2; Escherichia coli K-12 fabG; Arabidopsis thaliana At1g24360; Bacillus subtilis subsp. subtilis str. 168 fabG]
   note: natural substrates
   ids: MetaCyc RXN-21650
13. (3R)-3-hydroxy-7-methyloctanoyl-[acp] = (2E)-7-methyloct-2-enoyl-[acp] + H2O
   enzyme: 3-hydroxyacyl-[acyl-carrier-protein] dehydratase (EC 4.2.1.59) [Homo sapiens FASN, HTD2; Mus musculus Fasn; Saccharomyces cerevisiae S288C FAS1; Escherichia coli K-12 fabA, fabZ; Arabidopsis thaliana MTHD; Bacillus subtilis subsp. subtilis str. 168 fabZ]
   note: natural substrates
   ids: MetaCyc RXN-21651
14. 7-methyloctanoyl-[acp] + NAD+ = (2E)-7-methyloct-2-enoyl-[acp] + NADH + H+
   enzyme: enoyl-[acyl-carrier-protein] reductase (NADH) (EC 1.3.1.9) [Saccharomyces cerevisiae S288C FAS1; Escherichia coli K-12 fabI; Arabidopsis thaliana MOD1; Bacillus subtilis subsp. subtilis str. 168 fabI]
   note: natural substrates
   ids: MetaCyc RXN-21652
15. 7-methyloctanoyl-[acp] + NADP+ = (2E)-7-methyloct-2-enoyl-[acp] + NADPH + H+
   enzyme: enoyl-[acyl-carrier-protein] reductase (NADPH, Si-specific) (EC 1.3.1.10); enoyl-[acyl-carrier-protein] reductase (NADPH) (EC 1.3.1.104) [Homo sapiens MECR; Mus musculus Mecr; Saccharomyces cerevisiae S288C ETR1; Arabidopsis thaliana At3g45770; Bacillus subtilis subsp. subtilis str. 168 fabL]
   note: natural substrates
   ids: MetaCyc RXN-21653
16. (3R)-3-hydroxy-9-methyldecanoyl-[acp] + NADP+ = 9-methyl-3-oxodecanoyl-[acp] + NADPH + H+
   enzyme: 3-oxoacyl-[acyl-carrier-protein] reductase (EC 1.1.1.100) [Homo sapiens CBR4, FASN; Mus musculus Cbr4, Fasn; Saccharomyces cerevisiae S288C OAR1, FAS2; Escherichia coli K-12 fabG; Arabidopsis thaliana At1g24360; Bacillus subtilis subsp. subtilis str. 168 fabG]
   note: natural substrates
   ids: MetaCyc RXN-21655
17. (3R)-3-hydroxy-9-methyldecanoyl-[acp] = (2E)-9-methyldec-2-enoyl-[acp] + H2O
   enzyme: 3-hydroxyacyl-[acyl-carrier-protein] dehydratase (EC 4.2.1.59) [Homo sapiens FASN, HTD2; Mus musculus Fasn; Saccharomyces cerevisiae S288C FAS1; Escherichia coli K-12 fabA, fabZ; Arabidopsis thaliana MTHD; Bacillus subtilis subsp. subtilis str. 168 fabZ]
   note: This enzyme is different from EC 4.2.1.60, since the later is specific for C10 chain length, and is used in the synthesis of unsaturated fatty acids, while this enzyme accepts a broad substrate range and is used in the synthesis of saturated fatty acids.; natural substrates
   ids: MetaCyc RXN-21656
18. 9-methyldecanoyl-[acyl-carrier protein] + NAD+ = (2E)-9-methyldec-2-enoyl-[acp] + NADH + H+
   enzyme: enoyl-[acyl-carrier-protein] reductase (NADH) (EC 1.3.1.9) [Saccharomyces cerevisiae S288C FAS1; Escherichia coli K-12 fabI; Arabidopsis thaliana MOD1; Bacillus subtilis subsp. subtilis str. 168 fabI]
   note: natural substrates, generic, protein
   ids: MetaCyc RXN-21657
19. 9-methyldecanoyl-[acyl-carrier protein] + NADP+ = (2E)-9-methyldec-2-enoyl-[acp] + NADPH + H+
   enzyme: enoyl-[acyl-carrier-protein] reductase (NADPH, Si-specific) (EC 1.3.1.10); enoyl-[acyl-carrier-protein] reductase (NADPH) (EC 1.3.1.104) [Homo sapiens MECR; Mus musculus Mecr; Saccharomyces cerevisiae S288C ETR1; Arabidopsis thaliana At3g45770; Bacillus subtilis subsp. subtilis str. 168 fabL]
   note: natural substrates, generic, protein
   ids: MetaCyc RXN-21658
20. (3R)-3-hydroxy-11-methyldodecanoyl-[acp] + NADP+ = 11-methyl-3-oxododecanoyl-[acp] + NADPH + H+
   enzyme: 3-oxoacyl-[acyl-carrier-protein] reductase (EC 1.1.1.100) [Homo sapiens CBR4, FASN; Mus musculus Cbr4, Fasn; Saccharomyces cerevisiae S288C OAR1, FAS2; Escherichia coli K-12 fabG; Arabidopsis thaliana At1g24360; Bacillus subtilis subsp. subtilis str. 168 fabG]
   note: natural substrates
   ids: MetaCyc RXN-21660
21. (3R)-3-hydroxy-11-methyldodecanoyl-[acp] = (2E)-11-methyldodec-2-enoyl-[acp] + H2O
   enzyme: 3-hydroxyacyl-[acyl-carrier-protein] dehydratase (EC 4.2.1.59) [Homo sapiens FASN, HTD2; Mus musculus Fasn; Saccharomyces cerevisiae S288C FAS1; Escherichia coli K-12 fabA, fabZ; Arabidopsis thaliana MTHD; Bacillus subtilis subsp. subtilis str. 168 fabZ]
   note: natural substrates
   ids: MetaCyc RXN-21661
22. 11-methyldodecanoyl-[acp] + NAD+ = (2E)-11-methyldodec-2-enoyl-[acp] + NADH + H+
   enzyme: enoyl-[acyl-carrier-protein] reductase (NADH) (EC 1.3.1.9) [Saccharomyces cerevisiae S288C FAS1; Escherichia coli K-12 fabI; Arabidopsis thaliana MOD1; Bacillus subtilis subsp. subtilis str. 168 fabI]
   note: natural substrates
   ids: MetaCyc RXN-21662
23. 11-methyldodecanoyl-[acp] + NADP+ = (2E)-11-methyldodec-2-enoyl-[acp] + NADPH + H+
   enzyme: enoyl-[acyl-carrier-protein] reductase (NADPH, Si-specific) (EC 1.3.1.10); enoyl-[acyl-carrier-protein] reductase (NADPH) (EC 1.3.1.104) [Homo sapiens MECR; Mus musculus Mecr; Saccharomyces cerevisiae S288C ETR1; Arabidopsis thaliana At3g45770; Bacillus subtilis subsp. subtilis str. 168 fabL]
   note: natural substrates
   ids: MetaCyc RXN-21663
24. (3R)-3-hydroxy-13-methyltetradecanoyl-[acp] + NADP+ = 13-methyl-3-oxotetradecanoyl-[acp] + NADPH + H+
   enzyme: 3-oxoacyl-[acyl-carrier-protein] reductase (EC 1.1.1.100) [Homo sapiens CBR4, FASN; Mus musculus Cbr4, Fasn; Saccharomyces cerevisiae S288C OAR1, FAS2; Escherichia coli K-12 fabG; Arabidopsis thaliana At1g24360; Bacillus subtilis subsp. subtilis str. 168 fabG]
   note: natural substrates
   ids: MetaCyc RXN-21665
25. (3R)-3-hydroxy-13-methyltetradecanoyl-[acp] = (2E)-13-methyltetradec-2-enoyl-[acp] + H2O
   enzyme: 3-hydroxyacyl-[acyl-carrier-protein] dehydratase (EC 4.2.1.59) [Homo sapiens FASN, HTD2; Mus musculus Fasn; Saccharomyces cerevisiae S288C FAS1; Escherichia coli K-12 fabA, fabZ; Arabidopsis thaliana MTHD; Bacillus subtilis subsp. subtilis str. 168 fabZ]
   note: natural substrates
   ids: MetaCyc RXN-21666
26. 13-methyltetradecanoyl-[acp] + NAD+ = (2E)-13-methyltetradec-2-enoyl-[acp] + NADH + H+
   enzyme: enoyl-[acyl-carrier-protein] reductase (NADH) (EC 1.3.1.9) [Saccharomyces cerevisiae S288C FAS1; Escherichia coli K-12 fabI; Arabidopsis thaliana MOD1; Bacillus subtilis subsp. subtilis str. 168 fabI]
   note: natural substrates
   ids: MetaCyc RXN-21667
27. 13-methyltetradecanoyl-[acp] + NADP+ = (2E)-13-methyltetradec-2-enoyl-[acp] + NADPH + H+
   enzyme: enoyl-[acyl-carrier-protein] reductase (NADPH, Si-specific) (EC 1.3.1.10); enoyl-[acyl-carrier-protein] reductase (NADPH) (EC 1.3.1.104) [Homo sapiens MECR; Mus musculus Mecr; Saccharomyces cerevisiae S288C ETR1; Arabidopsis thaliana At3g45770; Bacillus subtilis subsp. subtilis str. 168 fabL]; enoyl-[acyl-carrier-protein] reductase (NADPH, Re-specific) (EC 1.3.1.39) [Homo sapiens FASN; Mus musculus Fasn]
   note: natural substrates
   ids: MetaCyc RXN-21668
28. 13-methyltetradecanoyl-[acp] + H2O = 13-methyltetradecanoate + soluble [acyl-carrier protein] + H+
   enzyme: oleoyl-[acyl-carrier-protein] hydrolase (EC 3.1.2.14) [Homo sapiens FASN, OLAH; Mus musculus Fasn, Olah; Saccharomyces cerevisiae S288C FAS1; Escherichia coli K-12 tesA; Arabidopsis thaliana FATA, FATA2]
   note: natural substrates, generic, protein
   ids: MetaCyc RXN-21715
29. (3R)-3-hydroxy-15-methylhexadecanoyl-[acp] + NADP+ = 15-methyl-3-oxohexadecanoyl-[acp] + NADPH + H+
   enzyme: 3-oxoacyl-[acyl-carrier-protein] reductase (EC 1.1.1.100) [Homo sapiens CBR4, FASN; Mus musculus Cbr4, Fasn; Saccharomyces cerevisiae S288C OAR1, FAS2; Escherichia coli K-12 fabG; Arabidopsis thaliana At1g24360; Bacillus subtilis subsp. subtilis str. 168 fabG]
   note: natural substrates
   ids: MetaCyc RXN-21670
30. (3R)-3-hydroxy-15-methylhexadecanoyl-[acp] = (2E)-15-methylhexadec-2-enoyl-[acp] + H2O
   enzyme: 3-hydroxyacyl-[acyl-carrier-protein] dehydratase (EC 4.2.1.59) [Homo sapiens FASN, HTD2; Mus musculus Fasn; Saccharomyces cerevisiae S288C FAS1; Escherichia coli K-12 fabA, fabZ; Arabidopsis thaliana MTHD; Bacillus subtilis subsp. subtilis str. 168 fabZ]
   note: The enzyme is specific for 3-hydroxyacyl-[acyl-carrier protein] derivatives (C12 to C16), and has the highest activity on the C16 derivative.; natural substrates
   ids: MetaCyc RXN-21671
31. 15-methylhexadecanoyl-[acp] + NAD+ = (2E)-15-methylhexadec-2-enoyl-[acp] + NADH + H+
   enzyme: enoyl-[acyl-carrier-protein] reductase (NADH) (EC 1.3.1.9) [Saccharomyces cerevisiae S288C FAS1; Escherichia coli K-12 fabI; Arabidopsis thaliana MOD1; Bacillus subtilis subsp. subtilis str. 168 fabI]
   note: natural substrates
   ids: MetaCyc RXN-21672
32. 15-methylhexadecanoyl-[acp] + NADP+ = (2E)-15-methylhexadec-2-enoyl-[acp] + NADPH + H+
   enzyme: enoyl-[acyl-carrier-protein] reductase (NADPH, Si-specific) (EC 1.3.1.10); enoyl-[acyl-carrier-protein] reductase (NADPH) (EC 1.3.1.104) [Homo sapiens MECR; Mus musculus Mecr; Saccharomyces cerevisiae S288C ETR1; Arabidopsis thaliana At3g45770; Bacillus subtilis subsp. subtilis str. 168 fabL]
   note: natural substrates
   ids: MetaCyc RXN-21673
33. 15-methylhexadecanoyl-[acp] + H2O = 15-methylhexadecanoate + soluble [acyl-carrier protein] + H+
   enzyme: oleoyl-[acyl-carrier-protein] hydrolase (EC 3.1.2.14) [Homo sapiens FASN, OLAH; Mus musculus Fasn, Olah; Saccharomyces cerevisiae S288C FAS1; Escherichia coli K-12 tesA; Arabidopsis thaliana FATA, FATA2]
   note: natural substrates, generic, protein
   ids: MetaCyc RXN-21675
34. 4-methyl-2-oxopentanoate + NAD+ + CoA = 3-methylbutanoyl-CoA + CO2 + NADH
   enzyme: branched-chain alpha-keto acid dehydrogenase system (EC 1.2.1.25); 3-methyl-2-oxobutanoate dehydrogenase (2-methylpropanoyl-transferring) (EC 1.2.4.4) [Homo sapiens BCKDHA, BCKDHB; Mus musculus Bckdha, Bckdhb; Arabidopsis thaliana At1g21400, At5g09300, BCDH BETA1, DIN4; Bacillus subtilis subsp. subtilis str. 168 bfmBAA, bfmBAB]
   note: multi-step reaction   possibly identical to branched-chain alpha-keto acid dehydrogenase complex (see R01702+R04097+R07618); This reaction is the sum of three reactions.; natural substrates, multi-step reaction
   ids: KEGG R01651; MetaCyc 2KETO-4METHYL-PENTANOATE-DEHYDROG-RXN; SABIO-RK 1788; BRENDA BS231865
Gene names in square brackets are Swiss-Prot proteins with that EC number.

Pathway: odd iso-branched-chain fatty acid biosynthesis (MetaCyc pathway; reactions matched in BKMS-react)